Jasmonate Biosynthesis (MetaCyc pathway class)

ModelSEED biochemistry holds 27 reactions in this class.

Broader classes: Plant Hormone Biosynthesis; Hormone Biosynthesis

Pathways whose reactions all fall in this class (4):
- jasmonic acid biosynthesis (19 reactions)
- jasmonoyl-amino acid conjugates biosynthesis I (7 reactions)
- jasmonoyl-amino acid conjugates biosynthesis II (6 reactions)
- superpathway of jasmonoyl-amino acid conjugates biosynthesis (8 reactions)